Reaction: NADH + H(+) + 12alpha-hydroxy-3-oxo-5beta-cholan-24-oate = isodeoxycholate + NAD(+)
Mass and charge balanced.
Compounds:
- NADH (MNXM10; chebi:57945), C21H27N7O14P2, charge -2, SMILES NC(=O)C1=CN([C@@H]2O[C@H](COP(=O)([O-])OP(=O)([O-])OC[C@H]3O[C@@H](N4C=NC5=C4N=CN=C5N)[C@H](O)[C@@H]3O)[C@@H](O)[C@H]2O)C=CC1
- H(+) (MNXM1; mnx:PROTON), H, charge 1, SMILES [H+]
- 12alpha-hydroxy-3-oxo-5beta-cholan-24-oate (MNXM29311; chebi:87734), C24H37O4, charge -1, SMILES C[C@H](CCC(=O)[O-])[C@H]1CC[C@H]2[C@@H]3CC[C@@H]4CC(=O)CC[C@]4(C)[C@H]3C[C@H](O)[C@]12C
- isodeoxycholate (MNXM730407; chebi:87733), C24H39O4, charge -1, SMILES C[C@H](CCC(=O)[O-])[C@H]1CC[C@H]2[C@@H]3CC[C@@H]4C[C@@H](O)CC[C@]4(C)[C@H]3C[C@H](O)[C@]12C
- NAD(+) (MNXM8; chebi:57540), C21H26N7O14P2, charge -1, SMILES NC(=O)C1=CC=C[N+]([C@@H]2O[C@H](COP(=O)([O-])OP(=O)([O-])OC[C@H]3O[C@@H](N4C=NC5=C4N=CN=C5N)[C@H](O)[C@@H]3O)[C@@H](O)[C@H]2O)=C1

The same reaction in each source database:
- MetaCyc: isodeoxycholate + NAD+ <=> 3-dehydrodeoxycholate + NADH + H+
- Rhea: 12alpha-hydroxy-3-oxo-5beta-cholan-24-oate + NADH + H(+) = isodeoxycholate + NAD(+)
- ModelSEED: NAD + 3beta,12alpha-dihydroxy-5beta-cholan-24-oate = NADH + H+ + 12alpha-hydroxy-3-oxo-5beta-cholan-24-oate

Names: 3beta-hydroxycholanate 3-dehydrogenase (NAD(+))
EC numbers: 1.1.1.391 (3beta-hydroxycholanate 3-dehydrogenase (NAD(+)))
Source identifiers: MetaCyc RXN-17397, Rhea 47492, ModelSEED rxn42927
MetaNetX MNXR120888
